Protoheme biosynthesis in Campylobacter jejuni (strain RM1221)

Class: Porphyrin-containing compound metabolism

Sub-pathway: protoheme from protoporphyrin-IX
Step 1 of 1: Ferrochelatase, gene hemH (CJE0610), UniProt Q5HVR0, EC 4.98.1.1
  heme b + 2 H(+) = protoporphyrin IX + Fe(2+) [RHEA:22584]
  Location: Cytoplasm
  Evidence for the pathway: by sequence model
